Pathway: pentose phosphate pathway
Organism: Streptococcus pyogenes serotype M2 (strain MGAS10270)

Class: Carbohydrate degradation

Sub-pathway: D-ribose 5-phosphate from D-ribulose 5-phosphate (non-oxidative stage)
Step 1 of 1: Ribose-5-phosphate isomerase A, gene rpiA (MGAS10270_Spy0753), UniProt Q1JHB8, EC 5.3.1.6
  aldehydo-D-ribose 5-phosphate = D-ribulose 5-phosphate [RHEA:14657]
  Evidence for the pathway: by sequence model

Sub-pathway: D-glyceraldehyde 3-phosphate and beta-D-fructose 6-phosphate from D-ribose 5-phosphate and D-xylulose 5-phosphate (non-oxidative stage)
Step 2 of 3: Transaldolase, gene tal (MGAS10270_Spy1494), UniProt Q1JFK0, EC 2.2.1.2
  D-sedoheptulose 7-phosphate + D-glyceraldehyde 3-phosphate = D-erythrose 4-phosphate + beta-D-fructose 6-phosphate [RHEA:17053]
  Location: Cytoplasm
  Evidence for the pathway: by sequence model
